Fin morphogenesis enabled by kcnj13 Drer
GO-CAM causal activity model. Organism: Danio rerio.
Gene products: kcnj13

Activities:
1. activity of kcnj13 [PMID 32546498]
   is causally upstream of or within fin morphogenesis [PMID 32546498]